BDNF (Homo sapiens): relations recorded in PhosphoSitePlus

BDNF has its phosphorylation controlled by CHEK2 [PMID 23712400].